CX 5461
Homo sapiens, Comparative Toxicogenomics Database, MeSH C557717

CX 5461 results in increased phosphorylation of protein:
- CHEK1, CHEK2, RPA2 (PMID 28211448)

CX 5461 results in increased expression of protein:
- H2AX, RAD51, TP53BP1 (PMID 28211448)

CX 5461 results in increased cleavage of protein:
- PARP1 (PMID 32799625)

Interactions in context:
- BRCA2 protein affects the reaction [CX 5461 results in increased expression of TP53BP1 protein] (PMID 28211448)
- BRCA2 protein affects the reaction [CX 5461 results in increased phosphorylation of RPA2 protein] (PMID 28211448)
- BRCA2 protein affects the susceptibility to CX 5461 (PMID 28211448)

Effects on cell and tissue processes:
- BRCA2 protein affects the reaction [CX 5461 results in increased apoptotic process], in HCT116 Cells (PMID 28211448)
- Chloroquine promotes the reaction [CX 5461 results in increased apoptotic process], in HL-60 Cells (PMID 32799625)
- Chloroquine promotes the reaction [CX 5461 results in increased apoptotic process], in THP-1 Cells (PMID 32799625)
- Chloroquine promotes the reaction [CX 5461 results in increased apoptotic process], in Macrophages, Cell Line, Tumor (PMID 32799625)
- CX 5461 results in increased apoptotic process, in HCT116 Cells (PMID 28211448)
- CX 5461 results in increased apoptotic process, in HL-60 Cells (PMID 32799625)
- CX 5461 results in increased apoptotic process, in THP-1 Cells (PMID 32799625)
- CX 5461 results in increased apoptotic process, in Macrophages, Cell Line, Tumor (PMID 32799625)
- [CX 5461 results in increased apoptotic process] which results in increased cleavage of PARP1 protein, in HL-60 Cells (PMID 32799625)
- [CX 5461 results in increased apoptotic process] which results in increased cleavage of PARP1 protein, in THP-1 Cells (PMID 32799625)
- [CX 5461 results in increased apoptotic process] which results in increased cleavage of PARP1 protein, in Macrophages, Cell Line, Tumor (PMID 32799625)
- CX 5461 results in increased autophagosome organization, in HL-60 Cells (PMID 32799625)
- BRCA2 protein affects the reaction [CX 5461 results in decreased cell population proliferation], in HCT116 Cells (PMID 28211448)
- BRCA2 protein affects the reaction [CX 5461 results in decreased cell population proliferation], in Colon, Cell Line, Tumor (PMID 28211448)
- CX 5461 results in decreased cell population proliferation, in HCT116 Cells (PMID 28211448)
- CX 5461 results in decreased cell population proliferation, in Colon, Cell Line, Tumor (PMID 28211448)
- BRCA1 protein affects the reaction [CX 5461 results in decreased cellular metabolic process], in HCT116 Cells (PMID 28211448)
- BRCA2 protein affects the reaction [CX 5461 results in decreased cellular metabolic process], in HCT116 Cells (PMID 28211448)
- BRCA2 protein affects the reaction [CX 5461 results in decreased cellular metabolic process], in Colon, Cell Line, Tumor (PMID 28211448)
- BRCA2 protein affects the reaction [CX 5461 results in decreased cellular metabolic process], in Ovary, Cell Line, Tumor (PMID 28211448)
- BRCA2 protein affects the reaction [CX 5461 results in decreased cellular metabolic process], in Bone and Bones, Cell Line, Tumor (PMID 28211448)
- [BRCA2 protein affects the susceptibility to CX 5461] which results in decreased cellular metabolic process, in HCT116 Cells (PMID 28211448)
- [BRCA2 protein affects the susceptibility to CX 5461] which results in decreased cellular metabolic process, in Colon, Cell Line, Tumor (PMID 28211448)
- CX 5461 results in decreased cellular metabolic process, in HCT116 Cells (PMID 28211448)
- CX 5461 results in decreased cellular metabolic process, in Colon, Cell Line, Tumor (PMID 28211448)
- CX 5461 results in decreased cellular metabolic process, in Ovary, Cell Line, Tumor (PMID 28211448)
- CX 5461 results in decreased cellular metabolic process, in HL-60 Cells (PMID 32799625)
- CX 5461 results in decreased cellular metabolic process, in THP-1 Cells (PMID 32799625)
- CX 5461 results in decreased cellular metabolic process, in Macrophages, Cell Line, Tumor (PMID 32799625)
- LIG4 protein affects the reaction [CX 5461 results in decreased cellular metabolic process], in HCT116 Cells (PMID 28211448)
- PRKDC protein affects the reaction [CX 5461 results in decreased cellular metabolic process], in HCT116 Cells (PMID 28211448)
- TP53BP1 protein affects the reaction [BRCA1 protein affects the reaction [CX 5461 results in decreased cellular metabolic process]], in HCT116 Cells (PMID 28211448)
- [BRCA2 protein affects the susceptibility to CX 5461] which results in decreased chromosome organization, in HCT116 Cells (PMID 28211448)
- Aphidicolin inhibits the reaction [[CX 5461 results in increased DNA catabolic process, endonucleolytic] which results in increased expression of TP53BP1 protein], in HCT116 Cells (PMID 28211448)
- CX 5461 results in increased DNA catabolic process, endonucleolytic, in Bone and Bones, Cell Line, Tumor (PMID 28211448)
- CX 5461 results in increased DNA catabolic process, endonucleolytic, in HCT116 Cells (PMID 28211448)
- [CX 5461 results in increased DNA catabolic process, endonucleolytic] which results in increased expression of H2AX protein, in Bone and Bones, Cell Line, Tumor (PMID 28211448)
- [CX 5461 results in increased DNA catabolic process, endonucleolytic] which results in increased expression of TP53BP1 protein, in HCT116 Cells (PMID 28211448)
- BRCA2 protein affects the reaction [[CX 5461 affects DNA replication] which results in increased replication fork arrest], in HCT116 Cells (PMID 28211448)
- CX 5461 affects DNA replication, in HCT116 Cells (PMID 28211448)
- [CX 5461 affects DNA replication] which results in increased replication fork arrest, in HCT116 Cells (PMID 28211448)
- [CX 5461 affects mitotic cell cycle process] which results in increased G2/M transition of mitotic cell cycle, in HL-60 Cells (PMID 32799625)
- BRCA2 protein affects the reaction [[CX 5461 affects mitotic cell cycle process] which results in decreased mitotic S phase], in HCT116 Cells (PMID 28211448)
- CX 5461 affects mitotic cell cycle process, in HCT116 Cells (PMID 28211448)
- CX 5461 affects mitotic cell cycle process, in HL-60 Cells (PMID 32799625)
- CX 5461 affects mitotic cell cycle process, in THP-1 Cells (PMID 32799625)
- CX 5461 affects mitotic cell cycle process, in Macrophages, Cell Line, Tumor (PMID 32799625)
- [CX 5461 affects mitotic cell cycle process] which results in decreased mitotic S phase, in HCT116 Cells (PMID 28211448)
- [CX 5461 affects mitotic cell cycle process] which results in increased mitotic G2 phase, in HCT116 Cells (PMID 28211448)
- [CX 5461 affects mitotic cell cycle process] which results in increased mitotic S phase, in THP-1 Cells (PMID 32799625)
- [CX 5461 affects mitotic cell cycle process] which results in increased mitotic S phase, in Macrophages, Cell Line, Tumor (PMID 32799625)
- CX 5461 results in decreased ribosome biogenesis, in HL-60 Cells (PMID 32799625)
- [CX 5461 results in decreased rRNA transcription] which results in decreased ribosome biogenesis, in HL-60 Cells (PMID 32799625)
- CX 5461 results in decreased rRNA transcription, in HCT116 Cells (PMID 28211448)
- CX 5461 results in decreased rRNA transcription, in HL-60 Cells (PMID 32799625)
